L-arginine degradation via ADI pathway in Clostridium botulinum (strain Langeland / NCTC 10281 / Type F)

Class: Amino-acid degradation

Sub-pathway: carbamoyl phosphate from L-arginine
Step 2 of 2: Ornithine carbamoyltransferase, gene arcB (CLI_2656), UniProt A7GGI0, EC 2.1.3.3
  carbamoyl phosphate + L-ornithine = L-citrulline + phosphate + H(+) [RHEA:19513]
  Location: Cytoplasm
  Function: Reversibly catalyzes the transfer of the carbamoyl group from carbamoyl phosphate (CP) to the N(epsilon) atom of ornithine (ORN) to produce L-citrulline.
  Evidence for the pathway: by sequence model
